Organism: Rattus norvegicus

Ligands in cell-cell communication lists:
1. Flrt2 (Leucine-rich repeat transmembrane protein FLRT2): listed by ConnectomeDB2025; inferred from the human pair; PMID 34581723
2. Tenm2 (Teneurin-2): listed by ConnectomeDB2025; PMID 24273166
3. Tenm4: listed by ConnectomeDB2025; inferred from the human pair; PMID 24273166

Receptor: Adgrl2
Protein name: Adhesion G protein-coupled receptor L2